Beta-alanine biosynthesis in Mus musculus (Mouse)

Class: Amino-acid biosynthesis

Member: Dihydropyrimidine dehydrogenase [NADP(+)], gene Dpyd, UniProt Q8CHR6, EC 1.3.1.2
  uracil + NADPH + H(+) => 5,6-dihydrouracil + NADP(+) [RHEA:18093]
  thymine + NADPH + H(+) => 5,6-dihydrothymine + NADP(+) [RHEA:58284]
  Cofactors: FAD, FMN, [4Fe-4S] cluster
  Location: Cytoplasm, cytosol
  Function: Catalyzes the reduction of uracil and thymine in the initial step of reductive pyrimidine catabolism, a pathway that yields beta-alanine from uracil and beta-aminoisobutyrate from thymine (By similarity). Also capable of degrading the chemotherapeutic drug 5-fluorouracil (By similarity).
  Evidence for the pathway: by similarity
Member: Beta-ureidopropionase, gene Upb1, UniProt Q8VC97, EC 3.5.1.6
  3-(carbamoylamino)propanoate + H2O + 2 H(+) = beta-alanine + NH4(+) + CO2 [RHEA:11184]
  3-(carbamoylamino)-2-methylpropanoate + H2O + 2 H(+) = (R)-3-amino-2-methylpropanoate + NH4(+) + CO2 [RHEA:37339]
  Location: Cytoplasm
  Evidence for the pathway: by similarity
